MNXR192291: (E)-4-hydroxy-3-methylbut-2-enyl-diphosphate synthase (flavodoxin)

Reaction: Oxidized-flavodoxins + (2E)-4-hydroxy-3-methylbut-2-enyl diphosphate + H2O = Reduced-flavodoxins + 2-C-methyl-D-erythritol 2,4-cyclic diphosphate
Not balanced or not checked.
EC numbers: 1.17.7.3 ((E)-4-hydroxy-3-methylbut-2-enyl-diphosphate synthase (flavodoxin))

The same reaction in each source database:
- ModelSEED rxn43581: H2O + 1-Hydroxy-2-methyl-2-butenyl 4-diphosphate + Oxidized-flavodoxins = 2 H+ + 2-C-methyl-D-erythritol2-4-cyclodiphosphate + Reduced-flavodoxins
